Automatic matches of the figure's words to Homo sapiens gene names (unchecked): IFNG, TLR2, IRF3

Caption: TLRs in human gastrointestinal pathology: health condition and inflammation. (a) In healthy human intestine, a constant homeostasis is maintained by the perfect regulation of microbial load and the immune response generated against it. (b) Failure of this balance may result in various pathological conditions. TLRs may be considered an interface among intestinal epithelial barrier, microbiota, and immune system. TLRs pathway, activated by pathogens, is involved in the pathogenesis of several infectious and inflammatory diseases. TLR signaling critically contributes to acute and chronic intestinal inflammatory processes.
Paper: How the Intricate Interaction among Toll-Like Receptors, Microbiota, and Intestinal Immunity Can Influence Gastrointestinal Pathology. Simona Frosali, et al. J Immunol Res. 2015;2015:489821. PMC4452102, F1
Pathway figure: TLRs in human gastrointestinal pathology: health condition and inflammation
